# CAMK2B
Organism: Homo sapiens
Modification: phosphorylation
Protein name: Calcium/calmodulin-dependent protein kinase type II subunit beta

Substrates and sites (the sources may list a subunit or partner of the modifying enzyme):
ADCY3: Ser1076 [KEA; PMID 8798667, 9768837]
ATP2A2: Ser38 [KEA; PMID 7929371]
CAMK2B: Thr287 [HPRD, KEA, PhosphoSite, SIGNOR; PMID 14565989, 2842767, 3417668, 8443414]
CAMK2G: Thr287 [PhosphoSite]
CEBPB: Ser325 [KEA; PMID 1314426]
CFL2: Ser24 [KEA; PMID 9677407]
COL4A3: Thr1612 [KEA; PMID 7758473]
CREB1: Ser133 [KEA; PMID 11018520, 11160957, 11175347, 11698596, 11909979, 11969286, 12235136, 12356771, 15733869, 7958915, 8688081, 8887554, 9528766, 9687510, 9829964]; Ser142 [KEA; PMID 7958915]
CTNNB1: Thr332 [SIGNOR; PMID 24117889]; Thr472 [SIGNOR; PMID 24117889]; Ser552 [SIGNOR; PMID 24117889]
CYLD: Ser362 [SIGNOR; PMID 24614225]; Ser418 [SIGNOR; PMID 24614225]; Ser772 [SIGNOR; PMID 24614225]
DLG1: Ser232 [KEA; PMID 12933808]
DLGAP1: Ser349 [PhosphoSite]; Ser393 [PhosphoSite]
ETS1: Ser251 [HPRD, KEA, SIGNOR; PMID 12475968]; Ser257 [HPRD, KEA, SIGNOR; PMID 12475968]; Ser282 [HPRD, KEA, SIGNOR; PMID 12475968]; Ser285 [HPRD, KEA, SIGNOR; PMID 12475968]; Ser295 [HPRD, PhosphoSite, phosphoELM]; Ser301 [HPRD, PhosphoSite, phosphoELM]; Ser326 [HPRD, PhosphoSite, phosphoELM]; Ser329 [HPRD, PhosphoSite, phosphoELM]
FLNA: Ser2523 [KEA; PMID 11290523]
GABBR1: Ser868 [SIGNOR; PMID 37686242]; Thr873 [SIGNOR; PMID 37686242]
GFAP: Ser13 [KEA; PMID 12177195, 12686604, 2114109, 2155236, 7822264, 9099667]; Ser17 [KEA; PMID 12177195, 2114109, 2155236, 7822264]; Ser38 [KEA; PMID 12177195, 12686604, 2114109, 2155236, 7822264, 9099667]
GRIA1: Ser849 [KEA; PMID 12609872, 8663994, 9407043]
GRIN2A: Ser1291 [HPRD, KEA; PMID 12147342]
GRIN2B: Ser383 [HPRD, KEA; PMID 8940188]; Ser1303 [HPRD, KEA, PhosphoSite, SIGNOR, phosphoELM; PMID 11306676, 12147342, 8940188]
GSK3A: Ser21 [SIGNOR; PMID 20841359]
HSF1: Ser230 [KEA; PMID 11447121, 15302935]
ITGB1: Thr788 [PhosphoSite]; Thr789 [PhosphoSite]
KCND2: Ser438 [KEA; PMID 15071113]; Ser459 [KEA; PMID 15071113]
KRT18: Ser53 [KEA; PMID 1374067, 15368451, 7523419]
KRT8: Ser432 [KEA; PMID 11788583, 9054461, 9524113, 97207326]
MYLK: Ser815 [KEA; PMID 7711037]
OCLN: Ser471 [PhosphoSite]
PEA15: Ser116 [KEA; PMID 12808093, 9721757]
PLA2G4A: Ser515 [KEA; PMID 11479288]
PLCB3: Ser537 [HPRD, KEA, PhosphoSite, SIGNOR, phosphoELM; PMID 15302935, 18669648, 19651622, 20068231, 11325525, 16126727]
PPP1R14A: Thr38 [KEA; PMID 11287002, 12030846, 12604330, 15003508, 15184667, 15665049]
PRKAA1: Thr183 [PhosphoSite, SIGNOR; PMID 15980064]; Thr198 [HPRD, PhosphoSite, phosphoELM]
QDPR: Ser223 [KEA; PMID 8137944]
RETREG1: Ser151 [PhosphoSite, SIGNOR; PMID 31930741]
SCN5A: Ser516 [SIGNOR; PMID 33410863]; Ser571 [SIGNOR; PMID 33410863]; Thr594 [SIGNOR; PMID 33410863]
SCN8A: Ser561 [SIGNOR; PMID 32611770]; Ser641 [SIGNOR; PMID 32611770]; Thr642 [SIGNOR; PMID 32611770]
SMAD2: Ser240 [dbPTM; PMID 11879191]
STAT1: Ser727 [SIGNOR; PMID 17502367]
STMN1: Ser16 [HPRD, PhosphoSite, SIGNOR, phosphoELM; PMID 9686569]
TH: Ser19 [KEA; PMID 11359875, 1680128, 1973163, 6150037, 7901013]; Ser71 [KEA; PMID 12421349]
VPS72: Thr86 [KEA; PMID 7702631]; Thr137 [KEA; PMID 7702631]; Thr168 [KEA; PMID 7702631]